allantoin + H2O = allantoate + H(+)
Rhea reaction RHEA:30819

Left side:
- allantoin: CHEBI:15676; formula C4H6N4O3, charge 0; SMILES NC(=O)NC1NC(=O)NC1=O
- H2O [water]: CHEBI:15377; formula H2O, charge 0; SMILES O
Right side:
- allantoate: CHEBI:17536; formula C4H7N4O4, charge -1; SMILES NC(=O)NC(NC(N)=O)C(=O)[O-]
- H(+) [hydron]: CHEBI:15378; formula H, charge 1; SMILES [H+]
Reaction SMILES (left to right): NC(=O)NC1NC(=O)NC1=O.[H]O[H]>>NC(=O)NC(NC(N)=O)C(=O)[O-].[H+]
Status: approved, chemically balanced.
Cross-references: KEGG R02424
General form of 1 reaction(s):
- (S)-allantoin + H2O = allantoate + H(+) (RHEA:17029)
